Data on one enzyme class from the literature (BRENDA) (part 1 of 22)

Enzyme: EC 3.4.22.15: cathepsin L.
Protein:
- Oryctolagus cuniculus, Homo sapiens, Rattus norvegicus, Gallus gallus, Cavia porcellus, Mus musculus, Ovis aries, Cyprinus carpio, Papio ursinus, Paramecium tetraurelia, Schistosoma mansoni, Oncorhynchus keta, Capra hircus, Agama stellio stellio, Cynops pyrrhogaster, Sarcophaga peregrina, Spodoptera frugiperda, Aphis gossypii, Meloidogyne incognita, Gadus chalcogrammus, Manduca sexta, Apostichopus japonicus, Bos taurus, Tetrapygus niger, Toxoplasma gondii, Clonorchis sinensis, Chlorocebus aethiops, Sus scrofa, Fasciola hepatica, Priacanthus macracanthus, Trypanosoma brucei, Fasciola gigantica, feline calicivirus, Murine norovirus 1, Porcine enteric sapovirus [Maciewicz 1988a, Baricos 1988, Reilly 1989, Crawford 1988, Towatari 1988, Maciewicz 1988b, Dufour 1988, Nishimura 1988, McDonald 1988, Kirschke 1988, Hiwasa 1988, Ishidoh 1987, Marks 1987, Troen 1987, Dufour 1987, Gal 1986, Mason 1986a, Bando 1986, Mason 1986b, Maciewicz 1985, Recklies 1985, Mason 1985, Guncar 1999, Pagano 1984, Mason 1984]
- further papers [Berri 1998, Kooistra 1982, Kirschke 1982, Gal 1988, Aranishi 1997, Hashida 1982, Okitani 1980, Kirschke 1977, Coetzer 1995, Fujishima 1997, Ogrinc 1993, Katunuma 1985, V÷lkel 1996, Reddy 1992, Nomura 1996, Michel 1995, Yamashita 1990, Estrada 1998, Pike 1992, Dennison 1992, Raghav 1993, Hiwasa 1987, Mason 1982, Dahl 2001, Guay 2000]
- further papers [Al-Jassabi 2000, Ohashi 2003, Desmazes 2001, Brinker 2000, Bocock 2003, Fujimoto 2002, Chiva 2003, Fujii-Taira 2000, Fiebiger 2002, Falgueyret 2001, Klose 2006, Puzer 2004, Johnson 2005, Hwang 2006, Meh 2005, Mallen-St Clair 2006, Khalikova 2005, Zheng 2004, Bylaite 2006, Deraison 2004, Nepal 2006, Laurent-Matha 2006, Cheng 2006, Marquis 2005, Urbich 2005]
- further papers [Neveu 2004, Wang 2007, Goulet 2006, Caserman 2006, Sevenich 2006, Ohshita 2006, Vicik 2006, Hu 2007b, Spira 2007, Novinec 2007, Chowdhury 2008, Bulynko 2006, Yang 2007, Lecaille 2007, Pager 2006, Li 2009a, Jean 2008, Zheng 2008, Serbielle 2009, Takahashi 2009, Myers 2008, Irie 2008a, Ayesa 2009, Zhu 2008a, Herszenyi 2008]
- further papers [Duncan 2008, Hook 2009, dos Reis 2008, Abboud-Jarrous 2008, Cailhier 2008, Morin 2008, Benbrahim-Tallaa 2008, Yadav 2008, Ito 2009, Nepal 2008, Irie 2008d, Urbich 2008, Tang 2009, Klein 2009, Porotto 2009, Zhang 2009, Huang 2009, Zhu 2008b, Shah 2008, Haecker 2009, Hwang 2009, Navab 2008, Li 2009b, Park 2009, Biswas 2008]

References:
[Maciewicz 1988a] Maciewicz, R.A.; Etherington, D.J. A comparison of four cathepsins (B, L, N and S) with collagenolytic activity from rabbit spleen (1988), Biochem. J., 256, 433-440.
[Baricos 1988] Baricos, W.H.; Zhou, Y.; Mason, R.W.; Barrett, A.J. Human kidney cathepsins B and L. Characterization and potential role in degradation of glomerular basement membrane (1988), Biochem. J., 252, 301-304.
[Reilly 1989] Reilly, J.J.; Mason, R.W.; Chen, P.; Joseph, L.J.; Sukhatme, V.P.; Yee, R.; Chapman, H.A. Synthesis and processing of cathepsin L, an elastase, by human alveolar macrophages (1989), Biochem. J., 257, 493-498.
[Crawford 1988] Crawford, C.; Mason, R.W.; Wikstrom, P.; Shaw, E. The design of peptidyldiazomethane inhibitors to distinguish between the cysteine proteinases calpain II, cathepsin L and cathepsin B (1988), Biochem. J., 253, 751-758.
[Towatari 1988] Towatari, T.; Katunuma, N. Amino acid sequence of rat liver cathepsin L (1988), FEBS Lett., 236, 57-61.
[Maciewicz 1988b] Maciewicz, R.E.; Etherington, D.J. Enzyme immunoassay for cathepsin B and L in synovial fluids from patients with arthritis (1988), Biochem. Soc. Trans., 16, 812-813.
[Dufour 1988] Dufour, E.; Dive, V.; Toma, F. Delineation of chicken cathepsin L secondary structure; relationship between pH dependence activity and helix content (1988), Biochim. Biophys. Acta, 955, 58-64.
[Nishimura 1988] Nishimura, Y.; Furuno, K.; Kato, K. Biosynthesis and processing of lysosomal cathepsin L in primary cultures of rat hepatocytes (1988), Arch. Biochem. Biophys., 263, 107-116.
[McDonald 1988] McDonald, J.K.; Kadkhodayan, S. Cathepsin L: a latent proteinase in guinea pig sperm (1988), Biochem. Biophys. Res. Commun., 151, 827-835.
[Kirschke 1988] Kirschke, H.; Wikstrom, P.; Shaw, E. Active center differences between cathepsins L and B: the S1 binding region (1988), FEBS Lett., 228, 128-130.
[Hiwasa 1988] Hiwasa, T.; Sakiyama, S.; Yokoyama, S.; Ha, J.M.; Fujita, J.; Noguchi, S.; Bando, Y.; Kominami, E.; Katunuma, N. Inhibition of cathepsin L-induced degradation of epidermal growth factor receptors by c-Ha-ras gene products (1988), Biochem. Biophys. Res. Commun., 151, 78-85.
[Ishidoh 1987] Ishidoh, K.; Towatari, T.; Imajoh, S.; Kawasaki, H.; Kominami, E.; Katunuma, N.; Suzuki, K. Molecular cloning and sequencing of cDNA for rat cathepsin L (1987), FEBS Lett., 223, 69-73.
[Marks 1987] Marks, N.; Berg, M.J. Rat brain cathepsin L: characterization and differentiation from cathepsin B utilizing opioid peptides (1987), Arch. Biochem. Biophys., 259, 131-143.
[Troen 1987] Troen, B.R.; Gal, S.; Gottesman, M.M. Sequence and expression of the cDNA for MEP (major excreted protein), a transformation-regulated secreted cathepsin (1987), Biochem. J., 246, 731-735.
[Dufour 1987] Dufour, E.; Obled, A.; Valin, C.; Bechet, D.; Ribadeau-Dumas, B.; Huet, J.C. Purification and amino acid sequence of chicken liver cathepsin L (1987), Biochemistry, 26, 5689-5695.
[Gal 1986] Gal, S.; Gottesman, M.M. The major excreted protein (MEP) of transformed mouse cells and cathepsin L have similar protease specificity (1986), Biochem. Biophys. Res. Commun., 139, 156-162.
[Mason 1986a] Mason, R.W. Species variants of cathepsin L and their immunological identification (1986), Biochem. J., 240, 285-288.
[Bando 1986] Bando, Y.; Kominami, E.; Katunuma, N. Purification and tissue distribution of rat cathepsin L (1986), J. Biochem., 100, 35-42.
[Mason 1986b] Mason, R.W.; Johnson, D.A.; Barrett, A.J.; Chapman, H.A. Elastinolytic activity of human cathepsin L (1986), Biochem. J., 233, 925-927.
[Maciewicz 1985] Maciewicz, R.A.; Etherington, D.J. Separation of cathepsins B, L, N and S from rabbit spleen (1985), Biochem. Soc. Trans., 13, 1169-1170.
[Recklies 1985] Recklies, A.D.; Mort, J.S. Rat mammary gland in culture secretes a stable high molecular weight form of cathepsin L (1985), Biochem. Biophys. Res. Commun., 131, 402-407.
[Mason 1985] Mason, R.W.; Green, G.D.J.; Barrett, A.J. Human liver cathepsin L (1985), Biochem. J., 226, 233-241.
[Guncar 1999] Guncar, G.; Pungercic, G.; Klemencic, I.; Turk, V.; Turk, D. Crystal structure of HMC class II-associated p41 li fragment bound to cathepsin I reveals the structural basis for differentiation between cathepsin L and S (1999), EMBO J., 18, 793-803.
[Pagano 1984] Pagano, M.; Esnard, F.; Engler, R.; Gauthier, F. Inhibition of human liver cathepsin L by alpha 2 cysteine-proteinase inhibitor and the low-Mr cysteine proteinase inhibitor from human serum (1984), Biochem. J., 220, 147-155.
[Mason 1984] Mason, R.W.; Taylor, M.A.J.; Etherington, D.J. The purification and properties of cathepsin L from rabbit liver (1984), Biochem. J., 217, 209-217.
[Berri 1998] Berri, M.; Rouchon, P.; Zabari, M.; Quali, A. Purification and characterization of a new potential in vivo inhibitor of cathepsin L from bovine skeletal muscle (1998), Comp. Biochem. Physiol. B, 119, 283-288.
[Kooistra 1982] Kooistra, T.; Millard, P.C.; Lloyd, J.B. Role of thiols in degradation of proteins by cathepsins (1982), Biochem. J., 204, 471-477.
[Kirschke 1982] Kirschke, H.; Kembhavi, A.A.; Bohley, P.; Barrett, A.J. Action of rat liver cathepsin L on collagen and other substrates (1982), Biochem. J., 201, 376-372.
[Gal 1988] Gal, S.; Gottesman, M.M. Isolation and sequence of a cDNA for human pro-(cathepsin L) (1988), Biochem. J., 253, 303-306.
[Aranishi 1997] Aranishi, F.; Ogata, H.; Hara, K.; Osatomi, K.; Ishihara, T.M. Purification and characterization of cathepsin L from hepatopancreas of carp Cyprinus carpio (1997), Comp. Biochem. Physiol. B, 118, 531-537.
[Hashida 1982] Hashida, S.; Kominami, E.; Katunuma, N. Inhibitions of cathepsin B and cathepsin L by E-64 in vivo. II. Incorporation of [3H]E-64 into rat liver lysosomes in vivo (1982), J. Biochem., 91, 1373-1380.
[Okitani 1980] Okitani, A.; Matsukura, U.; Kato, H.; Fujimaki, M. Purification and some properties of a myofibrillar protein-degrading protease, cathepsin L, from rabbit skeletal muscle (1980), J. Biochem., 87, 1133-1143.
[Kirschke 1977] Kirschke, H.; Langner, J.; Wiederanders, B.; Ansorge, S.; Bohley, P. Cathepsin L. A new proteinase from rat-liver lysosomes (1977), Eur. J. Biochem., 74, 293-301.
[Coetzer 1995] Coetzer, T.H.T.; Dennehy, K.M.; Pike, R.N.; Dennison, C. Baboon (Papio ursinus) cathepsin L: purification, characterization and comparison with human and sheep cathepsin L (1995), Comp. Biochem. Physiol. B, 112, 429-439.
[Fujishima 1997] Fujishima, A.; Imai, Y.; Nomura, T.; Fujisawa, Y.; Yamamoto, Y.; Sugawara, T. The crystal structure of human cathepsin L complexed with E-64 (1997), FEBS Lett., 407, 47-50.
[Ogrinc 1993] Ogrinc, T.; Dolenc, I.; Ritonja, A.; Turk, V. Purification of the complex of cathepsin L and the MHC class II-associated invariant chain fragment from human kidney (1993), FEBS Lett., 336, 555-559.
[Katunuma 1985] Katunuma, N.; Kominami, E. Lysosomal sequestration of cytosolic enzymes and lysosomal thiol cathepsins (1985), Adv. Enzyme Regul., 23, 159-168.
[V÷lkel 1996] V÷lkel, H.; Kurz, U.; Linder, J.; Klumpp, S.; Gnau, V.; Jung, G.; Schultz, J.E. Cathepsin L is an intracellular and extracellular protease in Paramecium tetraurelia. Purification, cloning, sequencing and specific inhibition by its expressed propeptide (1996), Eur. J. Biochem., 238, 198-206.
[Reddy 1992] Reddy, C.K.; Dhar, S.C. Purification and characterization of collagenolytic property of renal cathepsin L from arthritic rat (1992), Int. J. Biochem., 24, 1465-1473.
[Nomura 1996] Nomura, T.; Fujishima, A.; Fujisawa, Y. Characterization and crystallization of recombinant human cathepsin L (1996), Biochem. Biophys. Res. Commun., 228, 792-796.
[Michel 1995] Michel, A.; Ghoneim, H.; Resto, M.; Klinkert, M.Q.; Kunz, W. Sequence, characterization and localization of a cysteine proteinase cathepsin L in Schistosoma mansoni (1995), Mol. Biochem. Parasitol., 73, 7-18.
[Yamashita 1990] Yamashita, M.; Konagaya, S. Purification and characterization of cathepsin I from the white muscle of chum salmon, Oncorhynchus keta (1990), Comp. Biochem. Physiol. B, 96, 247-252.
[Estrada 1998] Estrada, S.; Nycander, M.; Hill, N.J.; Craven, C.J.; Waltho, J.P.; Bj÷rk, I. The role of Gly-4 of human cystatin A (stefin A) in the binding of target proteinases. Characterization by kinetic and equilibrium methods of the interactions of cystatin A Gly-4 mutants with papain, cathepsin B, and cathepsin L (1998), Biochemistry, 37, 7551-7560.
[Pike 1992] Pike, R.N.; Coetzer, T.H.T.; Dennison, C. Proteolytic active complexes of cathepsin L and a cysteine proteinase inhibitor. Purification and demonstration of their formation in vitro (1992), Arch. Biochem. Biophys., 294, 623-629.
[Dennison 1992] Dennison, C.; Pike, R.; Coetzer, T.; Kirk, K. Characterization of the activity and stability of single-chain cathepsin L and of proteolytically active cathepsin L/cystatin complexes (1992), Biol. Chem. Hoppe-Seyler, 373, 419-425.
[Raghav 1993] Raghav, N.; Singh, K.H. Effect of some steroidal & non-steroidal anti-inflammatory drugs on purified goat brain cathepsin (1993), Indian J. Med. Res., 98, 188-192.
[Hiwasa 1987] Hiwasa, T.; Yokoyama, S.; Ha, J.M.; Noguchi, S.; Sakiyama, S. c-Ha-ras gene products are potent inhibitors of cathepsin B and L (1987), FEBS Lett., 211, 23-26.
[Mason 1982] Mason, R.W.; Taylor, M.A.J.; Etherington, D.J. Purification and characterisation of collagenolytic cathepsins from rabbit liver (1982), FEBS Lett., 146, 33-36.
[Dahl 2001] Dahl, S.W.; Halkier, T.; Lauritzen, C.; Dolenc, I.; Pedersen, J.; Turk, V.; Turk, B. Human recombinant Pro-dipeptidyl peptidase I (cathepsin C) can be activated by cathepsins L and S but not by autocatalytic processing (2001), Biochemistry, 40, 1671-1678.
[Guay 2000] Guay, J.; Falgueyret, J.P.; Ducret, A.; Percival, M.D.; Mancini, J.A. Potency and selectivity of inhibition of cathepsin K, L and S by their respective propeptides (2000), Eur. J. Biochem., 267, 6311-6318.
[Al-Jassabi 2000] Al-Jassabi, S. Purification and characterization of cathepsin L from skeletal muscle of the lizard Agama stellio stellio (2000), Biochemistry (Moscow), 65, 959-962.
[Ohashi 2003] Ohashi, K.; Naruto, M.; Nakaki, T.; Sano, E. Identification of interleukin-8 converting enzyme as cathepsin L (2003), Biochim. Biophys. Acta, 1649, 30-39.
[Desmazes 2001] Desmazes, C.; Gauthier, F.; Lalmanach, G. Cathepsin L, but not cathepsin B, is a potential kininogenase (2001), Biol. Chem., 382, 811-815.
[Brinker 2000] Brinker, A.; Weber, E.; Stoll, D.; Voigt, J.; Muller, A.; Sewald, N.; Jung, G.; Wiesmuller, K.H.; Bohley, P. Highly potent inhibitors of human cathepsin L identified by screening combinatorial pentapeptide amide collections (2000), Eur. J. Biochem., 267, 5085-5092.
[Bocock 2003] Bocock, J.P.; Edgell, C.J.; Marr, H.S.; Erickson, A.H. Human proteoglycan testican-1 inhibits the lysosomal cysteine protease cathepsin L (2003), Eur. J. Biochem., 270, 4008-4015.
[Fujimoto 2002] Fujimoto, K.; Yamamoto, T.; Kitano, T.; Abe, S. Promotion of cathepsin L activity in newt spermatogonial apoptosis induced by prolactin (2002), FEBS Lett., 521, 43-46.
[Chiva 2003] Chiva, C.; Barthe, P.; Codina, A.; Gairi, M.; Molina, F.; Granier, C.; Pugniere, M.; Inui, T.; Nishio, H.; Nishiuchi, Y.; Kimura, T.; Sakakibara, S.; Albericio, F.; Giralt, E. Synthesis and NMR structure of p41icf, a potent inhibitor of human cathepsin L (2003), J. Am. Chem. Soc., 125, 1508-1517.
[Fujii-Taira 2000] Fujii-Taira, I.; Tanaka, Y.; Homma, K.J.; Natori, S. Hydrolysis and synthesis of substrate proteins for cathepsin L in the brain basement membranes of Sarcophaga during metamorphosis (2000), J. Biochem., 128, 539-542.
[Fiebiger 2002] Fiebiger, E.; Maehr, R.; Villadangos, J.; Weber, E.; Erickson, A.; Bikoff, E.; Ploegh, H.L.; Lennon-Dumenil, A.M. Invariant chain controls the activity of extracellular cathepsin L (2002), J. Exp. Med., 196, 1263-1269.
[Falgueyret 2001] Falgueyret, J.P.; Oballa, R.M.; Okamoto, O.; Wesolowski, G.; Aubin, Y.; Rydzewski, R.M.; Prasit, P.; Riendeau, D.; Rodan, S.B.; Percival, M.D. Novel, nonpeptidic cyanamides as potent and reversible inhibitors of human cathepsins K and L (2001), J. Med. Chem., 44, 94-104.
[Klose 2006] Klose, A.; Zigrino, P.; Dennhoefer, R.; Mauch, C.; Hunzelmann, N. Identification and discrimination of extracellularly active cathepsins B and L in high-invasive melanoma cells (2006), Anal. Biochem., 353, 57-62.
[Puzer 2004] Puzer, L.; Cotrin, S.S.; Alves, M.F.; Egborge, T.; Araujo, M.S.; Juliano, M.A.; Juliano, L.; Broemme, D.; Carmona, A.K. Comparative substrate specificity analysis of recombinant human cathepsin V and cathepsin L (2004), Arch. Biochem. Biophys., 430, 274-283.
[Johnson 2005] Johnson, G.D.; Jiang, W. Characterization of cathepsin L secreted by Sf21 insect cells (2005), Arch. Biochem. Biophys., 444, 7-14.
[Hwang 2006] Hwang, S.R.; Stoka, V.; Turk, V.; Hook, V. Resistance of cathepsin L compared to elastase to proteolysis when complexed with the serpin endopin 2C, and recovery of cathepsin L activity (2006), Biochem. Biophys. Res. Commun., 340, 1238-1243.
[Meh 2005] Meh, P.; Pavsic, M.; Turk, V.; Baici, A.; Lenarcic, B. Dual concentration-dependent activity of thyroglobulin type-1 domain of testican: specific inhibitor and substrate of cathepsin L (2005), Biol. Chem., 386, 75-83.
[Mallen-St Clair 2006] Mallen-St Clair, J.; Shi, G.P.; Sutherland, R.E.; Chapman, H.A.; Caughey, G.H.; Wolters, P.J. Cathepsins L and S are not required for activation of dipeptidyl peptidase I (cathepsin C) in mice (2006), Biol. Chem., 387, 1143-1146.
[Khalikova 2005] Khalikova, T.A.; Zhanaeva, S.Y.; Korolenko, T.A.; Kaledin, V.I.; Kogan, G. Regulation of activity of cathepsins B, L, and D in murine lymphosarcoma model at a combined treatment with cyclophosphamide and yeast polysaccharide (2005), Cancer Lett., 223, 77-83.
[Zheng 2004] Zheng, X.; Chou, P.M.; Mirkin, B.L.; Rebbaa, A. Senescence-initiated reversal of drug resistance: specific role of cathepsin L (2004), Cancer Res., 64, 1773-1780.
[Bylaite 2006] Bylaite, M.; Moussali, H.; Marciukaitiene, I.; Ruzicka, T.; Walz, M. Expression of cathepsin L and its inhibitor hurpin in inflammatory and neoplastic skin diseases (2006), Exp. Dermatol., 15, 110-118.
[Deraison 2004] Deraison, C.; Darboux, I.; Duportets, L.; Gorojankina, T.; Rahbe, Y.; Jouanin, L. Cloning and characterization of a gut-specific cathepsin L from the aphid Aphis gossypii (2004), Insect Mol. Biol., 13, 165-177.
[Nepal 2006] Nepal, R.M.; Mampe, S.; Shaffer, B.; Erickson, A.H.; Bryant, P. Cathepsin L maturation and activity is impaired in macrophages harboring M. avium and M. tuberculosis (2006), Int. Immunol., 18, 931-939.
[Laurent-Matha 2006] Laurent-Matha, V.; Derocq, D.; Prebois, C.; Katunuma, N.; Liaudet-Coopman, E. Processing of human cathepsin D is independent of its catalytic function and auto-activation: involvement of cathepsins L and B (2006), J. Biochem., 139, 363-371.
[Cheng 2006] Cheng, T.; Hitomi, K.; van Vlijmen-Willems, I.M.; de Jongh, G.J.; Yamamoto, K.; Nishi, K.; Watts, C.; Reinheckel, T.; Schalkwijk, J.; Zeeuwen, P.L. Cystatin M/E is a high affinity inhibitor of cathepsin V and cathepsin L by a reactive site that is distinct from the legumain-binding site. A novel clue for the role of cystatin M/E in epidermal cornification (2006), J. Biol. Chem., 281, 15893-15899.
[Marquis 2005] Marquis, R.W.; James, I.; Zeng, J.; Trout, R.E.; Thompson, S.; Rahman, A.; Yamashita, D.S.; Xie, R.; Ru, Y.; Gress, C.J.; Blake, S.; Lark, M.A.; Hwang, S.M.; Tomaszek, T.; Offen, P.; Head, M.S.; Cummings, M.D.; Veber, D.F. Azepanone-based inhibitors of human cathepsin L (2005), J. Med. Chem., 48, 6870-6878.
[Urbich 2005] Urbich, C.; Heeschen, C.; Aicher, A.; Sasaki, K.; Bruhl, T.; Farhadi, MR.; Vajkoczy, P.; Hofmann, W.K.; Peters, C.; Pennacchio, L.A.; Abolmaali, N.D.; Chavakis, E.; Reinheckel, T.; Zeiher, A.M.; Dimmeler, S. Cathepsin L is required for endothelial progenitor cell-induced neovascularization (2005), Nat. Med., 11, 206-213.
[Neveu 2004] Neveu, C.; Abad, P.; Castagnone-Sereno, P. Molecular cloning and characterization of an intestinal cathepsin L protease from the plant-parasitic nematode Meloidogyne incognita (2004), Physiol. Mol. Plant Pathol., 63, 159-165.
[Wang 2007] Wang, S.Q.; Du, Q.S.; Zhao, K.; Li, A.X.; Wei, D.Q.; Chou, K.C. Virtual screening for finding natural inhibitor against cathepsin-L for SARS therapy (2007), Amino Acids, 33, 129-135.
[Goulet 2006] Goulet, B.; Truscott, M.; Nepveu, A. A novel proteolytically processed CDP/Cux isoform of 90 kDa is generated by cathepsin L (2006), Biol. Chem., 387, 1285-1293.
[Caserman 2006] Caserman, S.; Kenig, S.; Sloane, B.F.; Lah, T.T. Cathepsin L splice variants in human breast cell lines (2006), Biol. Chem., 387, 629-634.
[Sevenich 2006] Sevenich, L.; Pennacchio, L.A.; Peters, C.; Reinheckel, T. Human cathepsin L rescues the neurodegeneration and lethality in cathepsin B/L double-deficient mice (2006), Biol. Chem., 387, 885-891.
[Ohshita 2006] Ohshita, T.; Hiroi, Y. Cathepsin L plays an important role in the lysosomal degradation of L-lactate dehydrogenase (2006), Biosci. Biotechnol. Biochem., 70, 2254-2261.
[Vicik 2006] Vicik, R.; Busemann, M.; Gelhaus, C.; Stiefl, N.; Scheiber, J.; Schmitz, W.; Schulz, F.; Mladenovic, M.; Engels, B.; Leippe, M.; Baumann, K.; Schirmeister, T. Aziridide-based inhibitors of cathepsin L: synthesis, inhibition activity, and docking studies (2006), ChemMedChem, 1, 1126-1141.
[Hu 2007b] Hu, Y.; Morioka, K.; Itoh, Y. Hydrolysis of surimi paste from walleye pollock (Theragra chalcogramma) by cysteine proteinase cathepsin L and effect of the proteinase inhibitor (E-64) on gelation (2007), Food Chem., 104, 702-708.
[Spira 2007] Spira, D.; Stypmann, J.; Tobin, D.J.; Petermann, I.; Mayer, C.; Hagemann, S.; Vasiljeva, O.; Guenther, T.; Schuele, R.; Peters, C.; Reinheckel, T. Cell type-specific functions of the lysosomal protease cathepsin L in the heart (2007), J. Biol. Chem., 282, 37045-37052.
[Novinec 2007] Novinec, M.; Grass, R.N.; Stark, W.J.; Turk, V.; Baici, A.; Lenarcic, B. Interaction between human cathepsins K, L, and S and elastins: mechanism of elastinolysis and inhibition by macromolecular inhibitors (2007), J. Biol. Chem., 282, 7893-7902.
[Chowdhury 2008] Chowdhury, S.F.; Joseph, L.; Kumar, S.; Tulsidas, S.R.; Bhat, S.; Ziomek, E.; Menard, R.; Sivaraman, J.; Purisima, E.O. Exploring inhibitor binding at the S subsites of cathepsin L (2008), J. Med. Chem., 51, 1361-1368.
[Bulynko 2006] Bulynko, Y.A.; Hsing, L.C.; Mason, R.W.; Tremethick, D.J.; Grigoryev, S.A. Cathepsin L stabilizes the histone modification landscape on the Y chromosome and pericentromeric heterochromatin (2006), Mol. Cell. Biol., 26, 4172-4184.
[Yang 2007] Yang, M.; Zhang, Y.; Pan, J.; Sun, J.; Liu, J.; Libby, P.; Sukhova, G.K.; Doria, A.; Katunuma, N.; Peroni, O.D.; Guerre-Millo, M.; Kahn, B.B.; Clement, K.; Shi, G.P. Cathepsin L activity controls adipogenesis and glucose tolerance (2007), Nat. Cell Biol., 9, 970-977.
[Lecaille 2007] Lecaille, F.; Chowdhury, S.; Purisima, E.; Broemme, D.; Lalmanach, G. The S2 subsites of cathepsins K and L and their contribution to collagen degradation (2007), Protein Sci., 16, 662-670.
[Pager 2006] Pager, C.T.; Craft, W.W.; Patch, J.; Dutch, R.E. A mature and fusogenic form of the Nipah virus fusion protein requires proteolytic processing by cathepsin L (2006), Virology, 346, 251-257.
[Li 2009a] Li, W.; Kornmark, L.; Jonasson, L.; Forssell, C.; Yuan, X.M. Cathepsin L is significantly associated with apoptosis and plaque destabilization in human atherosclerosis (2009), Atherosclerosis, 202, 92-102.
[Jean 2008] Jean, D.; Rousselet, N.; Frade, R. Cathepsin L expression is up-regulated by hypoxia in human melanoma cells: role of its 5-untranslated region (2008), Biochem. J., 413, 125-134.
[Zheng 2008] Zheng, X.; Chu, F.; Mirkin, B.L.; Sudha, T.; Mousa, S.A.; Rebbaa, A. Role of the proteolytic hierarchy between cathepsin L, cathepsin D and caspase-3 in regulation of cellular susceptibility to apoptosis and autophagy (2008), Biochim. Biophys. Acta, 1783, 2294-2300.
[Serbielle 2009] Serbielle, C.; Moreau, S.; Veillard, F.; Voldoire, E.; Bezier, A.; Mannucci, M.A.; Volkoff, A.N.; Drezen, J.M.; Lalmanach, G.; Huguet, E. Identification of parasite-responsive cysteine proteases in Manduca sexta (2009), Biol. Chem., 390, 493-502.
[Takahashi 2009] Takahashi, K.; Ueno, T.; Tanida, I.; Minematsu-Ikeguchi, N.; Murata, M.; Kominami, E. Characterization of CAA0225, a novel inhibitor specific for cathepsin L, as a probe for autophagic proteolysis (2009), Biol. Pharm. Bull., 32, 475-479.
[Myers 2008] Myers, M.C.; Shah, P.P.; Beavers, M.P.; Napper, A.D.; Diamond, S.L.; Smith, A.B.; Huryn, D.M. Design, synthesis, and evaluation of inhibitors of cathepsin L: Exploiting a unique thiocarbazate chemotype (2008), Bioorg. Med. Chem. Lett., 18, 3646-3651.
[Irie 2008a] Irie, O.; Ehara, T.; Iwasaki, A.; Yokokawa, F.; Sakaki, J.; Hirao, H.; Kanazawa, T.; Teno, N.; Horiuchi, M.; Umemura, I.; Gunji, H.; Masuya, K.; Hitomi, Y.; Iwasaki, G.; Nonomura, K.; Tanabe, K.; Fukaya, H.; Kosaka, T.; Snell, C.R.; Hallett, A. Discovery of selective and nonpeptidic cathepsin S inhibitors (2008), Bioorg. Med. Chem. Lett., 18, 3959-3962.
[Ayesa 2009] Ayesa, S.; Lindquist, C.; Agback, T.; Benkestock, K.; Classon, B.; Henderson, I.; Hewitt, E.; Jansson, K.; Kallin, A.; Sheppard, D.; Samuelsson, B. Solid-phase parallel synthesis and SAR of 4-amidofuran-3-one inhibitors of cathepsin S: effect of sulfonamides P3 substituents on potency and selectivity (2009), Bioorg. Med. Chem., 17, 1307-1324.
[Zhu 2008a] Zhu, B.W.; Zhao, L.L.; Sun, L.M.; Li, D.M.; Murata, Y.; Yu, L.; Zhang, L. Purification and characterization of a cathepsin L-like enzyme from the body wall of the sea cucumber Stichopus japonicus (2008), Biosci. Biotechnol. Biochem., 72, 1430-1437.
[Herszenyi 2008] Herszenyi, L.; Farinati, F.; Cardin, R.; Istvan, G.; Molnar, L.D.; Hritz, I.; De Paoli, M.; Plebani, M.; Tulassay, Z. Tumor marker utility and prognostic relevance of cathepsin B, cathepsin L, urokinase-type plasminogen activator, plasminogen activator inhibitor type-1, CEA and CA 19-9 in colorectal cancer (2008), BMC Cancer, 8, 194.
[Duncan 2008] Duncan, E.M.; Muratore-Schroeder, T.L.; Cook, R.G.; Garcia, B.A.; Shabanowitz, J.; Hunt, D.F.; Allis, C.D. Cathepsin L proteolytically processes histone H3 during mouse embryonic stem cell differentiation (2008), Cell, 135, 284-294.
[Hook 2009] Hook, V.; Funkelstein, L.; Toneff, T.; Mosier, C.; Hwang, S.R. Human pituitary contains dual cathepsin L and prohormone convertase processing pathway components involved in converting POMC into the peptide hormones ACTH, alpha-MSH, and beta-endorphin (2009), Endocrine, 35, 429-437.
[dos Reis 2008] dos Reis, F.C.; Smith, B.O.; Santos, C.C.; Costa, T.F.; Scharfstein, J.; Coombs, G.H.; Mottram, J.C.; Lima, A.P. The role of conserved residues of chagasin in the inhibition of cysteine peptidases (2008), FEBS Lett., 582, 485-490.
[Abboud-Jarrous 2008] Abboud-Jarrous, G.; Atzmon, R.; Peretz, T.; Palermo, C.; Gadea, B.B.; Joyce, J.A.; Vlodavsky, I. Cathepsin L is responsible for processing and activation of proheparanase through multiple cleavages of a linker segment (2008), J. Biol. Chem., 283, 18167-18176.
[Cailhier 2008] Cailhier, J.F.; Sirois, I.; Laplante, P.; Lepage, S.; Raymond, M.A.; Brassard, N.; Prat, A.; Iozzo, R.V.; Pshezhetsky, A.V.; Hebert, M.J. Caspase-3 activation triggers extracellular cathepsin L release and endorepellin proteolysis (2008), J. Biol. Chem., 283, 27220-27229.
[Morin 2008] Morin, V.; Sanchez, A.; Quinones, K.; Huidobro, J.G.; Iribarren, C.; Bustos, P.; Puchi, M.; Geneviere, A.M.; Imschenetzky, M. Cathepsin L inhibitor I blocks mitotic chromosomes decondensation during cleavage cell cycles of sea urchin embryos (2008), J. Cell. Physiol., 216, 790-795.
[Benbrahim-Tallaa 2008] Benbrahim-Tallaa, L.; Siddeek, B.; Bozec, A.; Tronchon, V.; Florin, A.; Friry, C.; Tabone, E.; Mauduit, C.; Benahmed, M. Alterations of Sertoli cell activity in the long-term testicular germ cell death process induced by fetal androgen disruption (2008), J. Endocrinol., 196, 21-31.
[Yadav 2008] Yadav, M.R.; Shinde, A.K.; Chouhan, B.S.; Giridhar, R.; Menard, R. Peptidomimetic 2-cyanopyrrolidines as potent selective cathepsin L inhibitors (2008), J. Enzyme Inhib. Med. Chem., 23, 190-197.
[Ito 2009] Ito, H.; Watanabe, M.; Kim, Y.T.; Takahashi, K. Inhibition of rat liver cathepsins B and L by the peptide aldehyde benzyloxycarbonyl-leucyl-leucyl-leucinal and its analogues (2009), J. Enzyme Inhib. Med. Chem., 24, 279-286.
[Nepal 2008] Nepal, R.M.; Vesosky, B.; Turner, J.; Bryant, P. DM, but not cathepsin L, is required to control an aerosol infection with Mycobacterium tuberculosis (2008), J. Leukoc. Biol., 84, 1011-1018.
[Irie 2008d] Irie, O.; Kosaka, T.; Ehara, T.; Yokokawa, F.; Kanazawa, T.; Hirao, H.; Iwasaki, A.; Sakaki, J.; Teno, N.; Hitomi, Y.; Iwasaki, G.; Fukaya, H.; Nonomura, K.; Tanabe, K.; Koizumi, S.; Uchiyama, N.; Bevan, S.J.; Malcangio, M.; Gentry, C.; Fox, A.J.; Yaqoob, M.; Culshaw, A.J.; Allan Hallett, A.J. Discovery of orally bioavailable cathepsin S inhibitors for the reversal of neuropathic pain (2008), J. Med. Chem., 51, 5502-5505.
[Urbich 2008] Urbich, C.; Dernbach, E.; Roessig, L.; Zeiher, A.M.; Dimmeler, S. High glucose reduces cathepsin L activity and impairs invasion of circulating progenitor cells (2008), J. Mol. Cell. Cardiol., 45, 429-436.
[Tang 2009] Tang, Q.; Cai, J.; Shen, D.; Bian, Z.; Yan, L.; Wang, Y.X.; Lan, J.; Zhuang, G.Q.; Ma, W.Z.; Wang, W. Lysosomal cysteine peptidase cathepsin L protects against cardiac hypertrophy through blocking AKT/GSK3beta signaling (2009), J. Mol. Med., 87, 249-260.
[Klein 2009] Klein, D.M.; Felsenstein, K.M.; Brenneman, D.E. Cathepsins B and L differentially regulate amyloid precursor protein processing (2009), J. Pharmacol. Exp. Ther., 328, 813-821.
[Porotto 2009] Porotto, M.; Orefice, G.; Yokoyama, C.; Mungall, B.; Realubit, R.; Sganga, M.; Aljofan, M.; Whitt, M.; Glickman, F.; Moscona, A. Simulating henipavirus multicycle replication in a screening assay leads to identification of a promising candidate for therapy (2009), J. Virol., 83, 5148-5155.
[Zhang 2009] Zhang, F.; Zhang, Y.; Li, P.L. Dependence of cathepsin L-induced coronary endothelial dysfunction upon activation of NAD(P)H oxidase (2009), Microvasc. Res., 78, 45-50.
[Huang 2009] Huang, R.; Que, X.; Hirata, K.; Brinen, L.S.; Lee, J.H.; Hansell, E.; Engel, J.; Sajid, M.; Reed, S. The cathepsin L of Toxoplasma gondii (TgCPL) and its endogenous macromolecular inhibitor, toxostatin (2009), Mol. Biochem. Parasitol., 164, 86-94.
[Zhu 2008b] Zhu, S.; Wei, L.; Yamasaki, K.; Gallo, R.L. Activation of cathepsin L by the cathelin-like domain of protegrin-3 (2008), Mol. Immunol., 45, 2531-2536.
[Shah 2008] Shah, P.P.; Myers, M.C.; Beavers, M.P.; Purvis, J.E.; Jing, H.; Grieser, H.J.; Sharlow, E.R.; Napper, A.D.; Huryn, D.M.; Cooperman, B.S.; Smith, A.B.; Diamond, S.L. Kinetic characterization and molecular docking of a novel, potent, and selective slow-binding inhibitor of human cathepsin L (2008), Mol. Pharmacol., 74, 34-41.
[Haecker 2009] Haecker, H.G.; Grundmann, F.; Lohr, F.; Ottersbach, P.A.; Zhou, J.; Schnakenburg, G.; Guetschow, M. 2-Amino- and 2-alkylthio-4H-3,1-benzothiazin-4-ones: synthesis, interconversion and enzyme inhibitory activities (2009), Molecules, 14, 378-402.
[Hwang 2009] Hwang, S.R.; Bundey, R.; Toneff, T.; Hook, V. Endopin serpin protease inhibitors localize with neuropeptides in secretory vesicles and neuroendocrine tissues (2009), Neuroendocrinology, 89, 210-216.
[Navab 2008] Navab, R.; Pedraza, C.; Fallavollita, L.; Wang, N.; Chevet, E.; Auguste, P.; Jenna, S.; You, Z.; Bikfalvi, A.; Hu, J.; OConnor, R.; Erickson, A.; Mort, J.S.; Brodt, P. Loss of responsiveness to IGF-I in cells with reduced cathepsin L expression levels (2008), Oncogene, 27, 4973-4985.
[Li 2009b] Li, Y.; Hu, X.; Liu, X.; Xu, J.; Hu, F.; Ma, C.; Yu, X. Molecular cloning and analysis of stage and tissue-specific expression of Cathepsin L-like protease from Clonorchis sinensis (2009), Parasitol. Res., 105, 447-452.
[Park 2009] Park, Y.; Kong, J.Y.; Cho, H. A furanquinone from Paulownia tomentosa stem for a new cathepsin K inhibitor (2009), Phytother. Res., 23, 1485-1488.
[Biswas 2008] Biswas, G.; Srinivasan, S.; Anandatheerthavarada, H.K.; Avadhani, N.G. Dioxin-mediated tumor progression through activation of mitochondria-to-nucleus stress signaling (2008), Proc. Natl. Acad. Sci. USA, 105, 186-191.